# TMPRSS15
Organism: Homo sapiens
Identifier: P98073
Protein name: Enteropeptidase

Regulation collected from pathway and interaction resources:
1. AR (Androgen receptor) regulates transcription of TMPRSS15 [HTRIdb; PMID 20610535]
2. E2F4 (Transcription factor E2F4) regulates transcription of TMPRSS15 [HTRIdb; PMID 17531812]

Intercellular roles and location: cell surface, cell surface enzyme, ecm regulator, extracellular, receptor, transmembrane, transmembrane predicted